Characterised fungal biosynthetic genes: erinacine A (FunBGCs)

Organism: Hericium erinaceus

Genes, in cluster order
- eriF (ARE72243.1; 288 aa, +): UbiA-like terpene synthase EriF

References: PMID 28371074